Compound: beta-D-Apiose
KEGG compound C08346

Properties:
* Formula: C5H10O5
* Exact mass: 150.0528
* Mol weight: 150.13

Comment:
* D-Apiose (furanose)
* D-Apiose (open-chain)

Cross-references:
* PubChem: 10543
* ChEBI: 27672
* NIKKAJI: J17.019D
